# phthalate 4,5-cis-dihydrodiol dehydrogenase
EC 1.3.1.64
Class: Oxidoreductases > Acting on the CH-CH group of donors > With NAD+ or NADP+ as acceptor
Systematic name: cis-4,5-dihydroxycyclohexa-1(6),2-diene-1,2-dicarboxylate:NAD+ oxidoreductase

[Reaction]
  cis-4,5-dihydroxycyclohexa-1(6),2-diene-1,2-dicarboxylate + NAD+ = 4,5-dihydroxyphthalate + NADH + H+

[Reactions in KEGG]
  cis-4,5-Dihydroxycyclohexa-1(6),2-diene-1,2-dicarboxylate + NAD+ <=> 4,5-Dihydroxyphthalate + NADH + H+ (R05275)

[Substrates]
  cis-4,5-dihydroxycyclohexa-1(6),2-diene-1,2-dicarboxylate; NAD+

[Products]
  4,5-dihydroxyphthalate; NADH; H+

[Pathways]
  Polycyclic aromatic hydrocarbon degradation (map00624)
  Metabolic pathways (map01100)
  Microbial metabolism in diverse environments (map01120)

[Comment]
  Involved in the phthalate degradation pathway in bacteria.

[Orthologs]
  phthalate 4,5-cis-dihydrodiol dehydrogenase (pht4, K18067)

[History]
  EC 1.3.1.64 created 2000

[References]
  Batie CJ et al. Purification and characterization of phthalate oxygenase and phthalate oxygenase reductase from Pseudomonas cepacia. J Biol Chem 262:1510-8 (1987) PMID:3805038
